# potassium inwardly-rectifying channel subfamily J member 14
KEGG ortholog K05007
Symbol: KCNJ14, KIR2.4

Pathways:
Cholinergic synapse (map04725)
Oxytocin signaling pathway (map04921)

Functional classification:
KEGG Orthology (KO) > Brite Hierarchies > Protein families: signaling and cellular processes > Ion channels
Ion channels > Voltage-gated cation channels > Potassium channel, inwardly-rectifying (Kir)

Genes in model organisms:
Homo sapiens (human): KCNJ14
Mus musculus (house mouse): Kcnj14
Rattus norvegicus (rat): Kcnj14
Danio rerio (zebrafish): kcnj14

Cross-references:
GO: 0005242
TC: 1.A.2.1.5

References:
Topert C et al. Kir2.4: a novel K+ inward rectifier channel associated with motoneurons of cranial nerve nuclei. J Neurosci 18:4096-105 (1998) PMID:9592090
